Selenium
Danio rerio, Comparative Toxicogenomics Database, MeSH D012643

Interactions in context:
- [Sodium Selenite results in increased abundance of Selenium] inhibits the reaction [AS3MT protein results in increased methylation of sodium arsenite] (PMID 22575231)
